CMP-3-deoxy-D-manno-octulosonate biosynthesis in Leptospira biflexa serovar Patoc (strain Patoc 1 / ATCC 23582 / Paris)

Class: Nucleotide-sugar biosynthesis

Sub-pathway: CMP-3-deoxy-D-manno-octulosonate from 3-deoxy-D-manno-octulosonate and CTP
Step 1 of 1: 3-deoxy-manno-octulosonate cytidylyltransferase, gene kdsB (LEPBI_I0199), UniProt B0SK97, EC 2.7.7.38
  3-deoxy-alpha-D-manno-oct-2-ulosonate + CTP = CMP-3-deoxy-beta-D-manno-octulosonate + diphosphate [RHEA:23448]
  Location: Cytoplasm
  Function: Activates KDO (a required 8-carbon sugar) for incorporation into bacterial lipopolysaccharide in Gram-negative bacteria.
  Evidence for the pathway: by sequence model
